SNR50 (SGD:S000006441)
Organism: Saccharomyces cerevisiae S288C
Type: Gene Ontology causal activity model

Annotated activities:
- SNR50 acts in rRNA methylation [mutant phenotype: PMID 10024243]
- SNR50 has rRNA 2'-O-ribose methylation guide activity [mutant phenotype: PMID 10024243]
Other statements:
- SNR50 (located in nucleolus) [curator inference: PMID 10024243]
- SNR50 (part of box C/D methylation guide snoRNP complex) [curator inference: PMID 10024243]